L-Allothreonine
KEGG compound C05519
Also called: L-allo-Threonine

[Properties]
Formula: C4H9NO3
Exact mass: 119.0582
Mol weight: 119.12

[Reactions]
L-Allothreonine <=> Glycine + Acetaldehyde (R06171, EC 4.1.2.48, 4.1.2.49)
L-Allothreonine + NADP+ <=> L-2-Amino-3-oxobutanoic acid + NADPH + H+ (R10851, EC 1.1.1.381)
L-Allothreonine + NADP+ <=> Aminoacetone + CO2 + NADPH + H+ (R10852, EC 1.1.1.381)

[Pathways]
Glycine, serine and threonine metabolism (map00260)
Metabolic pathways (map01100)

[Cross-references]
CAS: 28954-12-3
PubChem: 7864
PDB-CCD: ALO[PDBj]
NIKKAJI: J1.327G
